Possible Homo sapiens genes, matched automatically to the figure's text: TRPV2, TRPM2, CASR, GPRC6A, NLRP3

Caption: High extracellular Ca2+ from necrotic cells activates CASR and GPRC6A. Activation of these and other GPCRs leads to activation of PLC, which cleaves PIP2 into DAG and IP3. IP3 activates IP3R on ER membranes to trigger Ca2+ release. DAG activates PKC, but the role of this pathway in inflammasome activation is unclear. CASR also inhibits adenylate cyclase (ADCY), which may relieve the inhibition of NLRP3 by cAMP. Activation of NLRP3 requires SOCE, wherein STIM proteins sense ER Ca2+ depletion and trigger Ca2+ influx via Orai channels. NLRP3 inflammasome activation is also driven by Ca2+ uptake through TRPV2 and TRPM2 channels. Destabilized lysosomes could provide an additional source of Ca2+ for NLRP3 activation.
Paper: Initiation and perpetuation of NLRP3 inflammasome activation and assembly. Eric I. Elliott, et al. Immunol Rev. ;265(1):35-52. PMC4400874, Fig. 3
Pathway figure: Initiation and perpetuation of NLRP3 inflammasome activation and assembly
